EC 2.3.1.133: shikimate O-hydroxycinnamoyltransferase (BRENDA) (part 2 of 2)
Reaction: 4-Coumaroyl-CoA + shikimate = CoA + 4-coumaroylshikimate

Eudes, A.; Pereira, J.H.; Yogiswara, S.; Wang, G.; Teixeira Benites, V.; Baidoo, E.E.; Lee, T.S.; Adams, P.D.; Keasling, J.D.; Loque, D. Exploiting the substrate promiscuity of hydroxycinnamoyl-CoA:shikimate hydroxycinnamoyl transferase to reduce lignin (2016), Plant Cell Physiol., 57, 568-579.
Organisms: Arabidopsis thaliana, Panicum virgatum
Protein: HST (Q9FI78) [Arabidopsis thaliana]; R9RYW2 [Panicum virgatum]
Substrates and products: 4-coumaroyl-CoA + 2,3-dihydroxybenzoate -> CoA + 3-O-(4-coumaroyl)oxy-2-hydroxybenzoate [Arabidopsis thaliana]; 4-coumaroyl-CoA + 2,3-dihydroxybenzoate -> CoA + 3-O-(4-coumaroyl)oxy-2-hydroxybenzoate (low affinity substrate) [Panicum virgatum]; 4-coumaroyl-CoA + 3,4-dihydroxybenzoate -> CoA + 3-O-(4-coumaroyl)oxy-4-hydroxybenzoate (i.e. protocatechuate) [Panicum virgatum, Arabidopsis thaliana]; 4-coumaroyl-CoA + 3-aminobenzoate -> CoA + 3-N-(4-coumaroyl)aminobenzoate [Arabidopsis thaliana]; 4-coumaroyl-CoA + 3-aminobenzoate -> CoA + 3-N-(4-coumaroyl)aminobenzoate (low affinity substrate) [Panicum virgatum]; 4-coumaroyl-CoA + 3-hydroxyanthranilate -> CoA + 3-(4-coumaroyl)oxyanthranilate [Panicum virgatum, Arabidopsis thaliana]; 4-coumaroyl-CoA + 3-hydroxybenzoate -> CoA + 3-O-(4-coumaroyl)oxy-benzoate [Arabidopsis thaliana]; 4-coumaroyl-CoA + 3-hydroxybenzoate -> CoA + 3-O-(4-coumaroyl)oxy-benzoate (low affinity substrate) [Panicum virgatum]; 4-coumaroyl-CoA + 5-hydroxyanthranilate -> CoA + 5-(4-coumaroyl)oxyanthranilate [Arabidopsis thaliana]; 4-coumaroyl-CoA + 5-hydroxyanthranilate -> CoA + 5-(4-coumaroyl)oxyanthranilate (low affinity substrate) [Panicum virgatum]; 4-coumaroyl-CoA + catechol -> CoA + 1-(4-coumaroyl)catechol (low affinity substrate) [Panicum virgatum]; 4-coumaroyl-CoA + catechol -> CoA + 1-O-(4-coumaroyl)catechol [Arabidopsis thaliana]; 4-coumaroyl-CoA + gentisate -> CoA + 5-O-(4-coumaroyl)gentisate [Arabidopsis thaliana]; 4-coumaroyl-CoA + gentisate -> CoA + 5-O-(4-coumaroyl)gentisate (low affinity substrate) [Panicum virgatum]; 4-coumaroyl-CoA + hydroquinone -> CoA + 1-(4-coumaroyl)hydroquinone (low affinity substrate) [Panicum virgatum]; 4-coumaroyl-CoA + hydroquinone -> CoA + 1-O-(4-coumaroyl)hydroquinone [Arabidopsis thaliana]; 4-coumaroyl-CoA + shikimate -> CoA + 5-O-(4-coumaroyl)shikimate [Panicum virgatum, Arabidopsis thaliana]
Inhibitors (-): 2,3-Dihydroxybenzoate (0.8 mM, about 50% inhibition) [Panicum virgatum]; 3-aminobenzoate (0.8 mM, about 45% inhibition) [Panicum virgatum]; 3-Hydroxyanthranilate (0.8 mM, about 45% inhibition) [Panicum virgatum]; protocatechuate (0.8 mM, about 40% inhibition) [Panicum virgatum]
KM: 0.699 mM for shikimate (pH 7.5, 30°C) [Panicum virgatum]; 0.83 mM for 3-Hydroxyanthranilate (pH 7.5, 30°C) [Panicum virgatum]; 1.48 mM for 3,4-dihydroxybenzoate (pH 7.5, 30°C) [Panicum virgatum]
Crystal structure: in complex with CoA and 4-coumaroyl-shikimate. The 4-coumaroyl-shikimate contacts the enzyme via the phenolic group and carbonyl group of the 4-coumaroyl portion. The shikimate portion contacts the enzyme through both the carboxyl and hydroxyl groups. In the protocatechuate ternary complex, protocatechuate binds in a very similar manner to shikimate, with the carboxyl group making a tight salt bridge with Arg369, and the C3 hydroxyl group interacting with the nitrogen NE2 of His163 [Panicum virgatum]
Cloning: expression in Escherichia coli [Panicum virgatum]
Application: agriculture (reduction of content and improvement of biomass saccharification can be achieved by engineering transgenic lines that overproduce non-canonical substrates 3-hydroxybenzoate, gentisate, 2,3-dihydroxybenzoate, protocatechuate, 3-aminobenzoate, 3-hydroxyanthranilate, 5-hydroxyanthranilate, catechol or hydroquinone) [Arabidopsis thaliana]
Names used: HCT2a [Panicum virgatum]

Walker, A.M.; Hayes, R.P.; Youn, B.; Vermerris, W.; Sattler, S.E.; Kang, C. Elucidation of the structure and reaction mechanism of sorghum hydroxycinnamoyltransferase and its structural relationship to other coenzyme a-dependent transferases and synthases (2013), Plant Physiol., 162, 640-651.
Organisms: Sorghum bicolor
Protein: SORBI_3004G212300 (C5XXB7)
Substrates and products: 4-coumaroyl-CoA + quinate -> CoA + 5-O-(4-coumaroyl)quinate (low activity towards quinate); 4-coumaroyl-CoA + shikimate -> CoA + 5-O-(4-coumaroyl)shikimate
KM: 0.0631 mM for shikimate (mutant Y40A, pH 6.5, temperature not specified in the publication); 0.153 mM for shikimate (wild-type, pH 6.5, temperature not specified in the publication); 0.678 mM for shikimate (mutant S38A, pH 6.5, temperature not specified in the publication)
Variants: H162A (complete loss of activity); R371A (complete loss of activity); S38A (40% of wild-type activity); T36A (6% of wild-type activity); T384A (9% of wild-type activity); Y40A (62% of wild-type activity)
Subunits: monomer (1 * 49000, calculated)
Molecular weight: 49000 Da (static light scattering)
Crystal structure: structures in its apo-form and ternary complex with shikimate and 4-coumaroyl-CoA, which is converted to its product during crystal soaking. Residues threonine36, serine38, tyrosine40, histidine162, arginine371, and threonine384 are involved in catalysis and specificity. Histidine162 and threonine36 play a role in the catalytic mechanism. Substrate binding should occur sequentially, with 4-coumaroyl-CoA binding prior to the acyl acceptor molecule. Comparison of the structure of sorghum HCT with the HCT involved in chlorogenic acid synthesis in Coffea canephora

Wang, G.; He, Y.; Strauch, R.; Olukolu, B.; Nielsen, D.; Li, X.; Balint-Kurti, P. Maize homologs of hydroxycinnamoyltransferase, a key enzyme in lignin biosynthesis, bind the nucleotide binding leucine-rich repeat rp1 proteins to modulate the defense response (2015), Plant Physiol., 169, 2230-2243.
Organisms: Zea mays
Function: physiological function (hydroxycinnamoyltransferases HCT1806 and HCT4918 physically interact with and suppress the hypersensitive response conferred by Leu-rich repeat protein Rp1-D21 when transiently coexpressed in Nicotiana benthamiana. Other maize hydroxycinnamoyltransferase homologs are unable to confer the same level of suppression on Rp1-D21-induced hypersensitive response. The metabolic activity of HCT1806 and HCT4918 is unlikely to be necessary for their role in suppressing hypersensitive response. HCT1806 and HCT4918 play roles in Rp1-mediated disease resistance)
Names used: HCT1806; HCT4918

Liu, Q.; Yao, L.; Xu, Y.; Cheng, H.; Wang, W.; Liu, Z.; Liu, J.; Cui, X.; Zhou, Y.; Ning, W. In vitro evaluation of hydroxycinnamoyl CoA quinate hydroxycinnamoyl transferase expression and regulation in Taraxacum antungense in relation to 5-caffeoylquinic acid production (2019), Phytochemistry, 162, 148-156 .
Organisms: Taraxacum antungense
Protein: A0A482LP01, A0A4D6ZMT8 (A0A482LP01: isoform Hqt2; A0A4D6ZMT8: isoform Hqt1)
Substrates and products: caffeoyl-CoA + quinate <=> CoA + 5-O-caffeoylquinate (reaction of EC 2.3.1.99); caffeoyl-CoA + shikimate <=> CoA + 5-caffeoylshikimate; CoA + 5-O-caffeoylquinate <=> caffeoyl-CoA + quinate (reaction of EC 2.3.1.99)
KM: 0.019 mM for CoA (cosubstrate caffeoyl-CoA, pH 7.0, 25°C); 0.107 mM for CoA (cosubstrate caffeoyl-CoA, pH 7.0, 25°C); 0.13 mM for quinate (cosubstrate caffeoyl-CoA, pH 7.0, 25°C); 0.227 mM for 5-O-caffeoylquinate (cosubstrate caffeoyl-CoA, pH 7.0, 25°C); 0.265 mM for 5-O-caffeoylquinate (cosubstrate caffeoyl-CoA, pH 7.0, 25°C); 0.421 mM for caffeoyl-CoA (cosubstrate quinate, pH 7.0, 25°C); 0.444 mM for quinate (cosubstrate caffeoyl-CoA, pH 7.0, 25°C); 1.296 mM for caffeoyl-CoA (cosubstrate quinate, pH 7.0, 25°C); 2.473 mM for shikimate (cosubstrate caffeoyl-CoA, pH 7.0, 25°C); 2.69 mM for shikimate (cosubstrate caffeoyl-CoA, pH 7.0, 25°C)
Localisation: cytoplasm; isoform Hqz1 is excluded from nucleoplasm; nucleoplasm
Source tissue: flower; leaf; leaf (highest expression level); root; root (highest expression level); stem
Cloning: expression in Escherichia coli
Names used: HQT1; HQT2

Ponniah, S.; Shang, Z.; Akbudak, M.; Srivastava, V.; Manoharan, M. Down-regulation of hydroxycinnamoyl CoA shikimate hydroxycinnamoyl transferase, cinnamoyl CoA reductase, and cinnamyl alcohol dehydrogenase leads to lignin reduction in rice (Oryza sativa L. ssp. japonica cv. Nipponbare) (2017), Plant Biotechnol. Rep., 11, 17-27 .
Organisms: Oryza sativa Japonica Group
Application: agriculture (downregulation of key genes involved in lignin biosynthesis, such as hydroxycinnamoyl-CoA:shikimate hydroxycinnamoyl transferase (HCT), cinnamoyl-CoA reductase (CCR), and cinnamyl alcohol dehydrogenase (CAD), through terminator-less constructs to reduce lignin content. T1 transgenic rice plants show 36-86% transcript reduction in HCT lines. Down-regulated lines show significant reduction in total lignin content with lignin reduction ranging from 4.6 to 10.8%)

Krzyzaniak, Y.; Negrel, J.; Lemaitre-Guillier, C.; Clement, G.; Mouille, G.; Klinguer, A.; Trouvelot, S.; Heloir, M.C.; Adrian, M. Combined enzymatic and metabolic analysis of grapevine cell responses to elicitors (2018), Plant Physiol. Biochem., 123, 141-148 .
Organisms: Vitis vinifera
Expression: up-regulated (treatment with oligogalacturonide induces the highest level of the phytoalexin resveratrol and the highest activity of stilbene synthase and shikimate hydroxycinnamoyltransferase)

Wu, Y.F.; Zhao, Y.; Liu, X.Y.; Gao, S.; Cheng, A.X.; Lou, H.X. Isolation and functional characterization of hydroxycinnamoyltransferases from the liverworts Plagiochasma appendiculatum and Marchantia paleacea (2018), Plant Physiol. Biochem., 129, 400-410 .
Organisms: Marchantia paleacea, Plagiochasma appendiculatum
Protein: A0A346FEE5 [Marchantia paleacea]; A0A346FEE6 [Plagiochasma appendiculatum]
Substrates and products: 4-coumaroyl-CoA + quinate -> CoA + 5-O-(4-coumaroyl)quinate [Plagiochasma appendiculatum, Marchantia paleacea]; 4-coumaroyl-CoA + shikimate -> CoA + 4-coumaroylshikimate [Plagiochasma appendiculatum, Marchantia paleacea]; caffeoyl-CoA + shikimate -> CoA + 5-caffeoylshikimate [Plagiochasma appendiculatum, Marchantia paleacea]; feruloyl-CoA + shikimate -> CoA + 5-O-feruloylshikimate [Plagiochasma appendiculatum, Marchantia paleacea]
KM: 0.0102 mM for shikimate (pH 6.5, 30°C) [Plagiochasma appendiculatum]; 0.0114 mM for shikimate (pH 6.5, 30°C) [Marchantia paleacea]; 0.0295 mM for 4-coumaroyl-CoA (pH 6.5, 30°C) [Marchantia paleacea]; 0.0378 mM for 4-coumaroyl-CoA (pH 6.5, 30°C) [Plagiochasma appendiculatum]; 0.121 mM for quinate (pH 6.5, 30°C) [Marchantia paleacea]; 0.133 mM for quinate (pH 6.5, 30°C) [Plagiochasma appendiculatum]
Specific activity: 0.0703 µmol/min/mg (substrates feruloyl-CoA and shikimate, pH 6.5, 30°C) [Marchantia paleacea]; 0.0715 µmol/min/mg (substrates caffeoyl-CoA and shikimate, pH 6.5, 30°C) [Marchantia paleacea]; 0.073 µmol/min/mg (substrates feruloyl-CoA and shikimate, pH 6.5, 30°C) [Plagiochasma appendiculatum]; 0.0736 µmol/min/mg (substrates caffeoyl-CoA and shikimate, pH 6.5, 30°C) [Plagiochasma appendiculatum]; 0.0807 µmol/min/mg (substrates 4-coumaroyl-CoA and shikimate, pH 6.5, 30°C) [Marchantia paleacea]; 0.0809 µmol/min/mg (substrates 4-coumaroyl-CoA and shikimate, pH 6.5, 30°C) [Plagiochasma appendiculatum]; 0.0888 µmol/min/mg (substrates 4-coumaroyl-CoA and quinate, pH 6.5, 30°C) [Plagiochasma appendiculatum]; 0.0903 µmol/min/mg (substrates 4-coumaroyl-CoA and quinate, pH 6.5, 30°C) [Marchantia paleacea]
Function: physiological function (expression in Nicotiana tabacum causes a higher total production of chlorogenic acids) [Plagiochasma appendiculatum, Marchantia paleacea]
Subunits: x * 60690, calculated from sequence, x * 81000, SDS-PAGE, recombinant protein including His-tag [Marchantia paleacea]; x * 61790, calculated from sequence, x * 81000, SDS-PAGE, recombinant protein including His-tag [Plagiochasma appendiculatum]
pH optimum: 6.5 [Plagiochasma appendiculatum, Marchantia paleacea]
Temperature optimum: 30 °C [Plagiochasma appendiculatum, Marchantia paleacea]
Cloning: expression in Escherichia coli [Plagiochasma appendiculatum, Marchantia paleacea]